D-glycero-D-manno-heptose 7-phosphate biosynthesis in Mycobacterium tuberculosis (strain ATCC 25177 / H37Ra)

Class: Carbohydrate biosynthesis

Sub-pathway: D-glycero-alpha-D-manno-heptose 7-phosphate and D-glycero-beta-D-manno-heptose 7-phosphate from sedoheptulose 7-phosphate
Step 1 of 1: Phosphoheptose isomerase, gene gmhA (MRA_0119), UniProt A5TYI7, EC 5.3.1.28
  2 D-sedoheptulose 7-phosphate = D-glycero-alpha-D-manno-heptose 7-phosphate + D-glycero-beta-D-manno-heptose 7-phosphate [RHEA:27489]
  Cofactors: Zn(2+)
  Location: Cytoplasm
  Function: Catalyzes the isomerization of sedoheptulose 7-phosphate in D-glycero-D-manno-heptose 7-phosphate.
  Evidence for the pathway: by sequence model
